Curated chemical-gene interactions, Comparative Toxicogenomics Database
Organism: organism not stated

The compound results in decreased activity of protein:
- CASP3 (PMID 11190270)

Interactions in context:
- [the compound results in decreased activity of CASP3 protein] inhibits the reaction [methyl jasmonate metabolite results in increased susceptibility to TNFSF10 protein] (PMID 22079975)

Compound: benzoylcarbonyl-aspartyl-glutamyl-valyl-aspartyl-fluoromethyl ketone (MeSH C110772)
